Reaction: dCTP + sn-1,2-Dioleoylglycerol <-> dCDP + Dioleoyl phosphatidic acid (SABIO-RK)

Saccharomyces cerevisiae: Phosphotransferases with an alcohol group as acceptor (EC 2.7.1), DGK1 (Q12382). Source: Characterization of the yeast DGK1-encoded CTP-dependent diacylglycerol kinase (PMID 18458076).
  dCTP + sn-1,2-Dioleoylglycerol => dCDP + Dioleoyl phosphatidic acid; rate law Michaelis-Menten; recombinant; pH 7.5, 30 °C; concentration(sn-1,2-Dioleoylglycerol) 0.0001 M, Km(dCTP) 0.0004 M, concentration(dCTP) 0 to 0.0005 M